# Glycyl-glycine
Organism: Mus musculus

Receptors in cell-cell communication lists:
1. Slc15a1 (Solute carrier family 15 member 1): listed by MEBOCOST; metabolite transporter